Beta-hexosaminidase (nagZ, b1107, UniProt P75949); also called Beta-N-acetylhexosaminidase, N-acetyl-beta-glucosaminidase

Organism: Escherichia coli K-12 MG1655
EC: 3.2.1.52
Location: Cytoplasm
General function: Involved in beta-N-acetylhexosaminidase activity
Specific function: Cleaves GlcNAc linked beta-1,4 to MurNAc tripeptides

Pathways
1,6-anhydro-N-acetylmuramic acid recycling (PW002064); Amino sugar and nucleotide sugar metabolism I (PW000886); Amino sugar and nucleotide sugar metabolism II (PW000887); Amino sugar and nucleotide sugar metabolism III (PW000895); Amino sugar and nucleotide sugar metabolism (ec00520); Glycosaminoglycan degradation (ec00531); Glycosphingolipid biosynthesis - ganglio series (ec00604); Glycosphingolipid biosynthesis - globo series (ec00603); Metabolic pathways (eco01100); Other glycan degradation (ec00511)

Reactions
Water + Globoside <=> N-Acetyl-b-D-galactosamine + Globotriaosylceramide
GM2 + Water <=> GM3 + N-Acetyl-b-D-galactosamine
G13033 + Water <=> G08421 + N-Acetyl-b-D-galactosamine
G06780 + Water <=> G08421 + N-Acetyl-b-D-galactosamine
Water + Chitobiose => 2 N-Acetyl-D-glucosamine + 2 N-Acetylglucosamine
N-acetyl-β-D-glucosamine(anhydrous)-N-acetylmuramate + Water => N-Acetylglucosamine + anhydro-n-acetylmuramic acid

Metabolites
1,6-Anhydro-N-acetylmuramate; 1,6-Anhydrous-N-Acetylmuramyl-tetrapeptide; 1,6-Anhydrous-N-Acetylmuramyl-tripeptide; Chitobiose; N-Acetyl-b-D-galactosamine; N-Acetyl-D-glucosamine; N-Acetyl-D-glucosamine(anhydrous)N-Acetylmuramic acid; N-Acetyl-D-glucosamine(anhydrous)N-Acetylmuramyl-tetrapeptide; N-Acetyl-D-glucosamine(anhydrous)N-Acetylmuramyl-tripeptide; N-Acetylglucosamine; Water

Gene Ontology
Function: catalytic activity; hydrolase activity; hydrolase activity, acting on glycosyl bonds; hydrolase activity, hydrolyzing O-glycosyl compounds
Process: carbohydrate metabolic process; metabolic process; primary metabolic process

References
PMID 9278503, PMID 10940025, PMID 16738553, PMID 8905232